MNXR203838: reaction in the MetaNetX namespace

Reaction: a (4-alkanoyl-5-oxo-2,5-dihydrofuran-3-yl)methyl phosphate + H2O = a 2-oxo-3-(phosphooxy)propyl medium-chain 3-oxoalkanoate
Not balanced or not checked.
Compounds:
- a (4-alkanoyl-5-oxo-2,5-dihydrofuran-3-yl)methyl phosphate (MNXM742214; chebi:138603), C6H4O7P*, charge -2, SMILES [*]C(=O)C1=C(COP(=O)([O-])[O-])COC1=O
- H2O (WATER; mnx:WATER), H2O, charge 0, SMILES [H]O[H]
- a 2-oxo-3-(phosphooxy)propyl medium-chain 3-oxoalkanoate (MNXM742485; chebi:141053), C6H6O8P*, charge -2, SMILES [*]C(=O)CC(=O)OCC(=O)COP(=O)([O-])[O-]

The same reaction in each source database:
- Rhea 84051: a 2-oxo-3-(phosphooxy)propyl medium-chain 3-oxoalkanoate = a (4-alkanoyl-5-oxo-2,5-dihydrofuran-3-yl)methyl phosphate + H2O
